Thiourea (cpd10114) in ModelSEED biochemistry

formula CH4N2S, charge 0, mass 76.0; SMILES NC(N)=S; InChIKey UMGDCJDMYOKAJW-UHFFFAOYSA-N

Synonyms: 2-thiopseudourea; 2-thiourea; THU; beta-thiopseudourea; pseudothiourea; sulfourea; thiocarbamide; thiocarbonic acid diamide

KEGG C14415; MetaCyc CPD-3741

Formed in:
- H+ [outside] + Thiourea [outside] <=> H+ [inside] + Thiourea [inside] (rxn12609)